The Contulakin Lt (Contulakin Lt) Family (TC 8.B.36)

Transporter Classification Database family. Class 8: Accessory Factors Involved in Transport; subclass 8.B: Ribosomally synthesized protein/peptide toxins/agonists that target channels and carriers. Superfamily: Lt Conotoxin Superfamily.

The Contulakin Lt (Contulakin Lt) Family The conotoxins of this family inhibit GPCRs.